siponimod
Mus musculus, Comparative Toxicogenomics Database, MeSH C578989

Siponimod results in increased expression of mRNA:
- Adm, Bcl6b, Cd93, Cdc20, Cdca4, Cdk2, Cdt1, Cldn5, F2r, Icam1, Icam2, Il2rg, Incenp, Itga6, Kif22, Kit, Mcm3, Mcm5, Mcm6, Meox1, Mis18a, Mki67, Mmrn2, Myadm, Nrp2, Pecam1, Rrm2, Sox18, Sox4, Sox7, Spata13, Vcam1 (PMID 29556671)

Siponimod results in increased expression of protein:
- Cxcl1, Tnf, Vegfc (PMID 29556671)

Siponimod results in decreased expression of protein:
- Eng, Lep (PMID 29556671)

Siponimod results in increased expression of protein alternative form:
- Pgf (PMID 29556671)

Siponimod results in increased secretion of protein alternative form:
- Pgf (PMID 29556671)

Effects on cell and tissue processes:
- siponimod results in increased cell population proliferation, in Muscle, Skeletal, Endothelium, Vascular, Cells, Cultured (PMID 29556671)
